MNXR137414: ceramide-2 (C24) endoplasmic reticular transport

Reaction: N-tetracosanoyl-(4R)-hydroxysphinganine [side 1] = N-tetracosanoyl-(4R)-hydroxysphinganine [side 2]
Mass and charge balanced. Transport between compartments.
Compounds:
- N-tetracosanoyl-(4R)-hydroxysphinganine (MNXM64019; chebi:52979), C42H85NO4, charge 0, SMILES CCCCCCCCCCCCCCCCCCCCCCCC(=O)N[C@@H](CO)[C@H](O)[C@H](O)CCCCCCCCCCCCCC

The same reaction in each source database:
- ModelSEED rxn13237 (ceramide-2 (C24) endoplasmic reticular transport; CER2_24ter; ceramide-2 (C24) transport): Ceramide-2 Phytosphingosine:n-C24:0) [inside] = Ceramide-2 Phytosphingosine:n-C24:0) [outside]
